patulin biosynthesis

Organisms with evidence: Penicillium griseofulvum, Aspergillus clavatus NRRL 1, Penicillium expansum, Penicillium urticae
Source: MetaCyc
The source copy stores no step order; order and directions below are inferred from shared metabolites.

Identifier: PWY-7490
Pathway class: Toxin Biosynthesis
Expected taxonomic range: Fungi
Key reactions: isoepoxydon dehydrogenase; 3-hydroxybenzyl alcohol 4-hydroxylase; 3-methylphenol methyl hydroxylase; 6-methylsalicylate decarboxylase; 6-methylsalicylate synthase

Reactions in order:
1. acetyl-CoA + 3 malonyl-CoA + NADPH + 3 H+ => 6-methylsalicylate + 4 coenzyme A + 3 CO2 + NADP+ + H2O (EC 2.3.1.165; 2.3.1.165-RXN)
   enzyme: 6-methylsalicylate synthase [Penicillium griseofulvum], encoded by patK (P22367); inhibited by iodoacetamide, cerulenin, 1,3-dibromopropan-2-one
2. 6-methylsalicylate + H+ => 3-methylphenol + CO2 (EC 4.1.1.52; 6-METHYLSALICYLATE-DECARBOXYLASE-RXN)
   enzyme: 6-methylsalicylate decarboxylase [Aspergillus clavatus NRRL 1], encoded by patG (ACLA_093620); located in cytosol
3. 3-methylphenol + oxygen + a reduced [NADPH-hemoprotein reductase] => 3-hydroxybenzyl alcohol + an oxidized [NADPH-hemoprotein reductase] + H2O (EC 1.14.14.-; RXN-15470)
   enzyme: 3-methylphenol methyl hydroxylase [Aspergillus clavatus NRRL 1], encoded by patH (B9UJ98); located in endoplasmic reticulum lumen
4. 3-hydroxybenzyl alcohol + a reduced [NADPH-hemoprotein reductase] + oxygen => gentisyl alcohol + an oxidized [NADPH-hemoprotein reductase] + H2O (EC 1.14.14.-; RXN-15473)
   enzyme: 3-hydroxybenzyl alcohol 4-hydroxylase [Aspergillus clavatus NRRL 1], encoded by patI (B9UJ99); located in endoplasmic reticulum lumen
5. gentisyl alcohol + NADP+ => gentisaldehyde + NADPH + H+ (EC 1.1.1.-; RXN-15475)
   enzyme: gentisyl alcohol dehydrogenase, gene not recorded
6. gentisaldehyde + H2O => isoepoxydon (RXN-15480)
   enzyme: isoepoxydon synthase [Penicillium expansum], encoded by patJ (PEX2_082870), patO (PEX2_082840); located in vacuolar lumen
7. isoepoxydon + NADP+ => phyllostine + NADPH + H+ (EC 1.1.1.-; RXN-15482)
   enzyme: isoepoxydon dehydrogenase [Penicillium urticae], encoded by patN (Q9HGE3); inhibited by p-chloromercuribenzoate; located in cytosol
8. phyllostine => neopatulin (RXN-15483)
   enzyme: neopatulin synthase, gene not recorded
   enzyme: neopatulin synthase [Penicillium expansum], encoded by patF (PEX2_082760); located in cytosol
9. neopatulin + NADPH + H+ => (E)-ascladiol + NADP+ (RXN-15484)
   enzyme: ascladiol synthase [Penicillium expansum], encoded by patD (PEX2_082780); located in cytosol
10. (E)-ascladiol + NADP+ => patulin + NADPH + H+ (RXN-15485)
   enzyme: patulin synthase [Penicillium expansum], encoded by patE (PEX2_082770); located in extracellular space

Genes (10): patK, patG, patH, patI, patJ, patO, patN, patF, patD, patE
